Curated chemical-gene interactions, Comparative Toxicogenomics Database
Organism: Bos taurus

Effects on cell and tissue processes:
- the compound inhibits the reaction [Hydrogen Peroxide results in increased apoptotic DNA fragmentation], in Carotid Arteries, Endothelial Cells (PMID 15867141)
- the compound inhibits the reaction [Hydrogen Peroxide results in increased apoptotic process], in Carotid Arteries, Endothelial Cells (PMID 15867141)
- the compound inhibits the reaction [Hydrogen Peroxide results in increased response to oxidative stress], in Carotid Arteries, Endothelial Cells (PMID 15867141)

Compound: olmesartan (MeSH C437965)
